MNXR161776: Phospholipid: diacylglycerol acyltransferase (18:1(9Z)/20:5(5Z,8Z,11Z,14Z,17Z)/22:6(4Z,7Z,10Z,13Z,16Z,19Z))

Reaction: 1,2-Diacyl-sn-glycerol(18:1(9Z)/20:5(5Z,8Z,11Z,14Z,17Z)) + Phosphatidylcholine(18:1(9Z)/22:6(4Z,7Z,10Z,13Z,16Z,19Z)) = 1-18:1(9Z)-2-lysophosphatidylcholine + Triacylglycerol (18:1(9Z)/20:5(5Z,8Z,11Z,14Z,17Z)/22:6(4Z,7Z,10Z,13Z,16Z,19Z))
Not balanced or not checked.
Compounds:
- 1,2-Diacyl-sn-glycerol(18:1(9Z)/20:5(5Z,8Z,11Z,14Z,17Z)) (MNXM1091549; biggM:12dgr1819Z205n3)
- Phosphatidylcholine(18:1(9Z)/22:6(4Z,7Z,10Z,13Z,16Z,19Z)) (MNXM1093775; biggM:pc1819Z226n3)
- 1-18:1(9Z)-2-lysophosphatidylcholine (MNXM1091652; biggM:1agpc181)
- Triacylglycerol (18:1(9Z)/20:5(5Z,8Z,11Z,14Z,17Z)/22:6(4Z,7Z,10Z,13Z,16Z,19Z)) (MNXM1094219; biggM:tag1819Z205n3226n3)

The same reaction in each source database:
- BiGG PLDAGAT_OLE_EPA_DHA_PC_5_c (Phospholipid: diacylglycerol acyltransferase (18:1(9Z)/20:5(5Z,8Z,11Z,14Z,17Z)/22:6(4Z,7Z,10Z,13Z,16Z,19Z))): 1-18:1(9Z)-2-lysophosphatidylcholine + Triacylglycerol (18:1(9Z)/20:5(5Z,8Z,11Z,14Z,17Z)/22:6(4Z,7Z,10Z,13Z,16Z,19Z)) = 1,2-Diacyl-sn-glycerol(18:1(9Z)/20:5(5Z,8Z,11Z,14Z,17Z)) + Phosphatidylcholine(18:1(9Z)/22:6(4Z,7Z,10Z,13Z,16Z,19Z))
